3,4-dihydroxybenzoate biosynthesis in Bacillus anthracis

Class: Aromatic compound metabolism

Sub-pathway: 3,4-dihydroxybenzoate from 3-dehydroquinate
Step 2 of 2: 3-dehydroshikimate dehydratase, gene asbF (BA_1986), UniProt Q81RQ4, EC 4.2.1.118
  3-dehydroshikimate = 3,4-dihydroxybenzoate + H2O [RHEA:24848] PMID:18955706
  Cofactors: Mn(2+)
